Reaction: (R)-1-aminopropan-2-ol + ATP = (R)-1-aminopropan-2-yl phosphate + H(+) + ADP
Mass and charge balanced.

The same reaction in each source database:
- MetaCyc: (R)-1-aminopropan-2-ol + ATP => H+ + (R)-1-amino-2-propanol O-2-phosphate + ADP
- ModelSEED: ATP + 1-Aminopropan-2-ol = ADP + H+ + (R)-1-Aminopropan-2-yl phosphate

Names: RXN-8627.c; aminopropanol phosphorylase

Source identifiers: MetaCyc RXN-8627, ModelSEED rxn10439, ModelSEED rxn46991
MetaNetX MNXR192401
